Tagatose-6-phosphate kinase (gene LACC, UniProt Q1JJZ7, HMDBP13276); also called Phosphotagatokinase

Organism: Streptococcus pyogenes MGAS9429
EC: 2.7.1.144
Domains: PfkB (PF00294)

Pathways:
D-tagatose 6-phosphate degradation; Galactose metabolism (map00052)

Gene Ontology:
Biological process: lactose catabolic process via tagatose-6-phosphate; D-tagatose 6-phosphate catabolic process
Molecular function: tagatose-6-phosphate kinase activity; ATP binding

References:
PMID 16636287